SynGO synapse annotation of Rps25
Organism: Mus musculus
Type: Gene Ontology causal activity model
Rationale: The supplemental table S1 contains proteins identified in the PSD preparation (Synaptic junctional protein preparation). For proteins coming from datasets derived from PSD (detergent-resistant synaptic junctions) preparations without defined selection / enrichment of the pre- or postsynaptic compartment we cannot assign these proteins to excitatory and/or inhibitory nor to the presynapse or / and postsynapse without further information.. Experimental description: Briefly adult mouse brains (2-16 months, 20 animals, 10 g wet weight) were homogenized ... p. 915
Gene products: Rps25

Annotated activities:
1. activity of Rps25 [cell fractionation, mass spectrometry: PMID 16452087]
   occurs in: synapse (part of brain) [PMID 16452087]